aspartate 1-decarboxylase
Rhea reaction RHEA:19497 (part 2 of 2)

Enzyme classification: EC 4.1.1.11, aspartate 1-decarboxylase
Equation: L-aspartate + H(+) = beta-alanine + CO2
Left side:
- L-aspartate [L-aspartate(1−)]: CHEBI:29991; formula C4H6NO4, charge -1; SMILES [NH3+][C@@H](CC(=O)[O-])C(=O)[O-]
- H(+) [hydron]: CHEBI:15378; formula H, charge 1; SMILES [H+]
Right side:
- beta-alanine [β-alanine zwitterion]: CHEBI:57966; formula C3H7NO2, charge 0; SMILES [NH3+]CCC(=O)[O-]
- CO2 [carbon dioxide]: CHEBI:16526; formula CO2, charge 0; SMILES O=C=O
Reaction SMILES (left to right): [NH3+][C@@H](CC(=O)[O-])C(=O)[O-].[H+]>>[NH3+]CCC(=O)[O-].O=C=O
Status: approved, chemically balanced.
Gene Ontology function: GO:0004068 aspartate 1-decarboxylase activity
Cross-references: EcoCyc ASPDECARBOX-RXN; MetaCyc ASPDECARBOX-RXN; KEGG R00489

- Leptospira borgpetersenii serovar Hardjo-bovis (strain JB197): panD, Aspartate 1-decarboxylase (Q04TD7; by sequence model)
- Leptospira borgpetersenii serovar Hardjo-bovis (strain L550): panD, Aspartate 1-decarboxylase (Q052G3; by sequence model)
- Leptospira interrogans serogroup Icterohaemorrhagiae serovar Lai (strain 56601): panD, Aspartate 1-decarboxylase (Q8CVE9; by sequence model)
- Leptospira interrogans serogroup Icterohaemorrhagiae serovar copenhageni (strain Fiocruz L1-130): panD, Aspartate 1-decarboxylase (Q72QN9; by sequence model)
- Leptothrix cholodnii (strain ATCC 51168 / LMG 8142 / SP-6) (Leptothrix discophora (strain SP-6)): panD, Aspartate 1-decarboxylase (B1Y852; by sequence model)
- Listeria innocua serovar 6a (strain ATCC BAA-680 / CLIP 11262): panD, Aspartate 1-decarboxylase (Q92AA8; by sequence model)
- Listeria monocytogenes serotype 4a (strain HCC23): panD, Aspartate 1-decarboxylase (B8DC26; by sequence model)
- Listeria monocytogenes serotype 4b (strain CLIP80459): panD, Aspartate 1-decarboxylase (C1KWK0; by sequence model)
- Listeria monocytogenes serotype 4b (strain F2365): panD, Aspartate 1-decarboxylase (Q71YB5; by sequence model)
- Listeria monocytogenes serovar 1/2a (strain ATCC BAA-679 / EGD-e): panD, Aspartate 1-decarboxylase (Q8Y603; by sequence model)
- Listeria welshimeri serovar 6b (strain ATCC 35897 / DSM 20650 / CCUG 15529 / CIP 8149 / NCTC 11857 / SLCC 5334 / V8): panD, Aspartate 1-decarboxylase (A0AK05; by sequence model)
- Maricaulis maris (strain MCS10) (Caulobacter maris): panD, Aspartate 1-decarboxylase (Q0AMS2; by sequence model)
- Marinomonas sp. (strain MWYL1): panD, Aspartate 1-decarboxylase (A6VUR3; by sequence model)
- Mesorhizobium japonicum (strain LMG 29417 / CECT 9101 / MAFF 303099) (Mesorhizobium loti (strain MAFF 303099)): panD2, Aspartate 1-decarboxylase 2 (Q982G0; by sequence model); panD1, Aspartate 1-decarboxylase 1 (Q9EYU1; by sequence model)
- Metarhizium robertsii (strain ARSEF 23 / ATCC MYA-3075) (Metarhizium anisopliae (strain ARSEF 23)): dtxS4, L-aspartate decarboxylase dtxS4 (E9FCP7; curator inference; PMID:22232661)
- Methanobrevibacter smithii (strain ATCC 35061 / DSM 861 / OCM 144 / PS): mfnA, Probable L-tyrosine/L-aspartate decarboxylase (A5ULW4; by sequence model)
- Methanocella arvoryzae (strain DSM 22066 / NBRC 105507 / MRE50): mfnA, Probable L-tyrosine/L-aspartate decarboxylase (Q0W498; by sequence model)
- Methanococcoides burtonii (strain DSM 6242 / NBRC 107633 / OCM 468 / ACE-M): mfnA, Probable L-tyrosine/L-aspartate decarboxylase (Q12VA2; by sequence model)
- Methanococcus aeolicus (strain ATCC BAA-1280 / DSM 17508 / OCM 812 / Nankai-3): mfnA, Probable L-tyrosine/L-aspartate decarboxylase (A6UVR4; by sequence model)
- Methanococcus maripaludis (strain C5 / ATCC BAA-1333): mfnA, Probable L-tyrosine/L-aspartate decarboxylase (A4G060; by sequence model)
- Methanococcus maripaludis (strain C7 / ATCC BAA-1331): mfnA, Probable L-tyrosine/L-aspartate decarboxylase (A6VIC0; by sequence model)
- Methanococcus maripaludis (strain DSM 14266 / JCM 13030 / NBRC 101832 / S2 / LL): mfnA, Probable L-tyrosine/L-aspartate decarboxylase (Q6M0Y7; by sequence model)
- Methanococcus vannielii (strain ATCC 35089 / DSM 1224 / JCM 13029 / OCM 148 / SB): mfnA, Probable L-tyrosine/L-aspartate decarboxylase (A6URB4; by sequence model)
- Methanocorpusculum labreanum (strain ATCC 43576 / DSM 4855 / Z): mfnA, Probable L-tyrosine/L-aspartate decarboxylase (A2STQ3; by sequence model)
- Methanoculleus marisnigri (strain ATCC 35101 / DSM 1498 / JR1): mfnA, Probable L-tyrosine/L-aspartate decarboxylase (A3CWM4; by sequence model)
- Methanopyrus kandleri (strain AV19 / DSM 6324 / JCM 9639 / NBRC 100938): mfnA, Probable L-tyrosine/L-aspartate decarboxylase (Q8TV92; by sequence model)
- Methanoregula boonei (strain DSM 21154 / JCM 14090 / 6A8): mfnA, Probable L-tyrosine/L-aspartate decarboxylase (A7IAB9; by sequence model)
- Methanosarcina acetivorans (strain ATCC 35395 / DSM 2834 / JCM 12185 / C2A): mfnA, Probable L-tyrosine/L-aspartate decarboxylase (Q8TUQ9; by sequence model)
- Methanosarcina barkeri (strain Fusaro / DSM 804): mfnA, Probable L-tyrosine/L-aspartate decarboxylase (Q46DU3; by sequence model)
- Methanosarcina mazei (strain ATCC BAA-159 / DSM 3647 / Goe1 / Go1 / JCM 11833 / OCM 88) (Methanosarcina frisia): mfnA, Probable L-tyrosine/L-aspartate decarboxylase (Q8PXA5; by sequence model)
- Methanosphaera stadtmanae (strain ATCC 43021 / DSM 3091 / JCM 11832 / MCB-3): mfnA, Probable L-tyrosine/L-aspartate decarboxylase (Q2NHY7; by sequence model)
- Methanosphaerula palustris (strain ATCC BAA-1556 / DSM 19958 / E1-9c): mfnA, Probable L-tyrosine/L-aspartate decarboxylase (B8GDM7; by sequence model)
- Methanospirillum hungatei JF-1 (strain ATCC 27890 / DSM 864 / NBRC 100397 / JF-1): mfnA, Probable L-tyrosine/L-aspartate decarboxylase (Q2FSD2; by sequence model)
- Methanothermobacter thermautotrophicus (strain ATCC 29096 / DSM 1053 / JCM 10044 / NBRC 100330 / Delta H) (Methanobacterium thermoautotrophicum): mfnA, Probable L-tyrosine/L-aspartate decarboxylase (O27188; by sequence model)
- Methanothrix thermoacetophila (strain DSM 6194 / JCM 14653 / NBRC 101360 / PT) (Methanosaeta thermophila): mfnA, Probable L-tyrosine/L-aspartate decarboxylase (A0B9M9; by sequence model)
- Methylibium petroleiphilum (strain ATCC BAA-1232 / LMG 22953 / PM1): panD, Aspartate 1-decarboxylase (A2SLT3; by sequence model)
- Methylobacillus flagellatus (strain ATCC 51484 / DSM 6875 / VKM B-1610 / KT): panD, Aspartate 1-decarboxylase (Q1H3S3; by sequence model)
- Methylobacterium nodulans (strain LMG 21967 / CNCM I-2342 / ORS 2060): panD, Aspartate 1-decarboxylase (B8IQG9; by sequence model)
- Methylocella silvestris (strain DSM 15510 / CIP 108128 / LMG 27833 / NCIMB 13906 / BL2): panD, Aspartate 1-decarboxylase (B8ELJ7; by sequence model)
- Methylococcus capsulatus (strain ATCC 33009 / NCIMB 11132 / Bath): panD, Aspartate 1-decarboxylase (Q605G8; by sequence model)
- Micrococcus luteus (strain ATCC 4698 / DSM 20030 / JCM 1464 / CCM 169 / CCUG 5858 / IAM 1056 / NBRC 3333 / NCIMB 9278 / NCTC 2665 / VKM Ac-2230) (Micrococcus lysodeikticus): panD, Aspartate 1-decarboxylase (C5C713; by sequence model)
- Microcystis aeruginosa (strain NIES-843 / IAM M-2473): panD, Aspartate 1-decarboxylase (B0JNW2; by sequence model)
- Moorella thermoacetica (strain ATCC 39073 / JCM 9320): panD, Aspartate 1-decarboxylase (Q2RM59; by sequence model)
- Mycobacterium avium (strain 104): panD, Aspartate 1-decarboxylase (A0QA94; by sequence model)
- Mycobacterium bovis (strain ATCC BAA-935 / AF2122/97): panD, Aspartate 1-decarboxylase (P65661; by sequence model)
- Mycobacterium bovis (strain BCG / Pasteur 1173P2): panD, Aspartate 1-decarboxylase (A1KPT6; by sequence model)
- Mycobacterium bovis (strain BCG / Tokyo 172 / ATCC 35737 / TMC 1019): panD, Aspartate 1-decarboxylase (C1AI59; by sequence model)
- Mycobacterium leprae (strain Br4923): panD, Aspartate 1-decarboxylase (B8ZU50; by sequence model)
- Mycobacterium leprae (strain TN): panD, Aspartate 1-decarboxylase (Q9CD57; by sequence model)
- Mycobacterium sp. (strain JLS): panD, Aspartate 1-decarboxylase (A3Q6Y4; by sequence model)
- Mycobacterium sp. (strain KMS): panD, Aspartate 1-decarboxylase (A1UMH9; by sequence model)
- Mycobacterium sp. (strain MCS): panD, Aspartate 1-decarboxylase (Q1B2L9; by sequence model)
- Mycobacterium tuberculosis (strain ATCC 25177 / H37Ra): panD, Aspartate 1-decarboxylase (A5U8S6; by sequence model)
- Mycobacterium tuberculosis (strain CDC 1551 / Oshkosh): panD, Aspartate 1-decarboxylase (P9WIL2; by sequence model)
- Mycobacterium ulcerans (strain Agy99): panD, Aspartate 1-decarboxylase (A0PV49; by sequence model)
- Mycolicibacterium gilvum (strain PYR-GCK) (Mycobacterium gilvum (strain PYR-GCK)): panD, Aspartate 1-decarboxylase (A4T5N4; by sequence model)
- Mycolicibacterium paratuberculosis (strain ATCC BAA-968 / K-10) (Mycobacterium paratuberculosis): panD, Aspartate 1-decarboxylase (Q743Y4; by sequence model)
- Mycolicibacterium smegmatis (strain ATCC 700084 / mc(2)155) (Mycobacterium smegmatis): panD, Aspartate 1-decarboxylase (A0QNF3; by sequence model)
- Mycolicibacterium vanbaalenii (strain DSM 7251 / JCM 13017 / BCRC 16820 / KCTC 9966 / NRRL B-24157 / PYR-1) (Mycobacterium vanbaalenii): panD, Aspartate 1-decarboxylase (A1TG34; by sequence model)
- Myxococcus xanthus (strain DK1622): panD, Aspartate 1-decarboxylase (Q1CXC6; by sequence model)
- Natronomonas pharaonis (strain ATCC 35678 / DSM 2160 / CIP 103997 / JCM 8858 / NBRC 14720 / NCIMB 2260 / Gabara) (Halobacterium pharaonis): mfnA, Probable L-aspartate decarboxylase (Q3IT46; by sequence model)
- Nautilia profundicola (strain ATCC BAA-1463 / DSM 18972 / AmH): panD, Aspartate 1-decarboxylase (B9L6T1; by sequence model)
- Neisseria gonorrhoeae (strain ATCC 700825 / FA 1090): panD, Aspartate 1-decarboxylase (Q5F8Y9; by sequence model)
- Neisseria gonorrhoeae (strain NCCP11945): panD, Aspartate 1-decarboxylase (B4RMD5; by sequence model)
- Neisseria meningitidis serogroup A / serotype 4A (strain DSM 15465 / Z2491): panD, Aspartate 1-decarboxylase (Q9JU49; by sequence model)
- Neisseria meningitidis serogroup B (strain ATCC BAA-335 / MC58): panD, Aspartate 1-decarboxylase (Q9JZ56; by sequence model)
- Neisseria meningitidis serogroup C / serotype 2a (strain ATCC 700532 / DSM 15464 / FAM18): panD, Aspartate 1-decarboxylase (A1KUB3; by sequence model)
- Nitrosococcus oceani (strain ATCC 19707 / BCRC 17464 / JCM 30415 / NCIMB 11848 / C-107): panD, Aspartate 1-decarboxylase (Q3JCP7; by sequence model)
- Nocardia farcinica (strain IFM 10152): panD, Aspartate 1-decarboxylase (Q5Z2U2; by sequence model)
- Nocardioides sp. (strain ATCC BAA-499 / JS614): panD, Aspartate 1-decarboxylase (A1SDW8; by sequence model)
- Nostoc punctiforme (strain ATCC 29133 / PCC 73102): panD, Aspartate 1-decarboxylase (B2J9T1; by sequence model)
- Nostoc sp. (strain PCC 7120 / SAG 25.82 / UTEX 2576): panD, Aspartate 1-decarboxylase (Q8YR79; by sequence model)
- Oceanobacillus iheyensis (strain DSM 14371 / CIP 107618 / JCM 11309 / KCTC 3954 / HTE831): panD, Aspartate 1-decarboxylase (Q8EQD8; by sequence model)
- Paenarthrobacter aurescens (strain TC1): panD2, Aspartate 1-decarboxylase 2 (A1RAZ4; by sequence model); panD1, Aspartate 1-decarboxylase 1 (A1RDH3; by sequence model)
- Parabacteroides distasonis (strain ATCC 8503 / DSM 20701 / CIP 104284 / JCM 5825 / NCTC 11152): panD, Aspartate 1-decarboxylase (A6L8I7; by sequence model)
- Paraburkholderia phymatum (strain DSM 17167 / CIP 108236 / LMG 21445 / STM815) (Burkholderia phymatum): panD, Aspartate 1-decarboxylase (B2JEQ8; by sequence model)
- Paraburkholderia phytofirmans (strain DSM 17436 / LMG 22146 / PsJN) (Burkholderia phytofirmans): panD, Aspartate 1-decarboxylase (B2T171; by sequence model)
- Paraburkholderia xenovorans (strain LB400): panD, Aspartate 1-decarboxylase (Q143J3; by sequence model)
- Parafrankia sp. (strain EAN1pec): panD, Aspartate 1-decarboxylase (A8LCM7; by sequence model)
- Paramagnetospirillum magneticum (strain ATCC 700264 / AMB-1) (Magnetospirillum magneticum): panD, Aspartate 1-decarboxylase (Q2VZZ9; by sequence model)
- Pectobacterium atrosepticum (strain SCRI 1043 / ATCC BAA-672) (Erwinia carotovora subsp. atroseptica): panD, Aspartate 1-decarboxylase (Q6D1X4; by sequence model)
- Pectobacterium carotovorum subsp. carotovorum (strain PC1): panD, Aspartate 1-decarboxylase (C6DC49; by sequence model)
- Pelobacter propionicus (strain DSM 2379 / NBRC 103807 / OttBd1): panD, Aspartate 1-decarboxylase (A1AUV5; by sequence model)
- Pelodictyon phaeoclathratiforme (strain DSM 5477 / BU-1): panD, Aspartate 1-decarboxylase (B4SCF6; by sequence model)
- Pelotomaculum thermopropionicum (strain DSM 13744 / JCM 10971 / SI): panD, Aspartate 1-decarboxylase (A5D5T6; by sequence model)
- Persephonella marina (strain DSM 14350 / EX-H1): panD, Aspartate 1-decarboxylase (C0QRI3; by sequence model)
- Phenylobacterium zucineum (strain HLK1): panD, Aspartate 1-decarboxylase (B4RH30; by sequence model)
- Phocaeicola vulgatus (strain ATCC 8482 / DSM 1447 / JCM 5826 / CCUG 4940 / NBRC 14291 / NCTC 11154) (Bacteroides vulgatus): panD, Aspartate 1-decarboxylase (A6L4C4; by sequence model)
- Photorhabdus laumondii subsp. laumondii (strain DSM 15139 / CIP 105565 / TT01) (Photorhabdus luminescens subsp. laumondii): panD, Aspartate 1-decarboxylase (Q7N871; by sequence model)
- Polaromonas naphthalenivorans (strain CJ2): panD, Aspartate 1-decarboxylase (A1VKS5; by sequence model)
- Polaromonas sp. (strain JS666 / ATCC BAA-500): panD2, Aspartate 1-decarboxylase 2 (Q12D75; by sequence model); panD1, Aspartate 1-decarboxylase 1 (Q12F35; by sequence model)
- Polynucleobacter asymbioticus (strain DSM 18221 / CIP 109841 / QLW-P1DMWA-1) (Polynucleobacter necessarius subsp. asymbioticus): panD, Aspartate 1-decarboxylase (A4SWK6; by sequence model)
- Porphyromonas gingivalis (strain ATCC 33277 / DSM 20709 / CIP 103683 / JCM 12257 / NCTC 11834 / 2561): panD, Aspartate 1-decarboxylase (B2RK28; by sequence model)
- Porphyromonas gingivalis (strain ATCC BAA-308 / W83): panD, Aspartate 1-decarboxylase (Q7MVF1; by sequence model)
- Prosthecochloris aestuarii (strain DSM 271 / SK 413): panD, Aspartate 1-decarboxylase (B4S4T8; by sequence model)
- Proteus mirabilis (strain HI4320): panD, Aspartate 1-decarboxylase (B4EUD1; by sequence model)
- Pseudarthrobacter chlorophenolicus (strain ATCC 700700 / DSM 12829 / CIP 107037 / JCM 12360 / KCTC 9906 / NCIMB 13794 / A6) (Arthrobacter chlorophenolicus): panD, Aspartate 1-decarboxylase (B8H729; by sequence model)
- Pseudomonas aeruginosa (strain ATCC 15692 / DSM 22644 / CIP 104116 / JCM 14847 / LMG 12228 / 1C / PRS 101 / PAO1): panD, Aspartate 1-decarboxylase (Q9HV68; by sequence model)
- Pseudomonas aeruginosa (strain LESB58): panD, Aspartate 1-decarboxylase (B7V1E3; by sequence model)
- Pseudomonas aeruginosa (strain UCBPP-PA14): panD, Aspartate 1-decarboxylase (Q02FU1; by sequence model)
- Pseudomonas fluorescens: panD, Aspartate 1-decarboxylase (Q848I5; by sequence model)
- Pseudomonas paraeruginosa (strain DSM 24068 / PA7) (Pseudomonas aeruginosa (strain PA7)): panD, Aspartate 1-decarboxylase (A6VCI7; by sequence model)
- Pseudothermotoga lettingae (strain ATCC BAA-301 / DSM 14385 / NBRC 107922 / TMO) (Thermotoga lettingae): panD, Aspartate 1-decarboxylase (A8F5K4; by sequence model)
- Psychrobacter arcticus (strain DSM 17307 / VKM B-2377 / 273-4): panD, Aspartate 1-decarboxylase (Q4FVB6; by sequence model)
- Psychrobacter cryohalolentis (strain ATCC BAA-1226 / DSM 17306 / VKM B-2378 / K5): panD, Aspartate 1-decarboxylase (Q1QED7; by sequence model)
- Psychrobacter sp. (strain PRwf-1): panD, Aspartate 1-decarboxylase (A5WHA7; by sequence model)
- Psychromonas ingrahamii (strain DSM 17664 / CCUG 51855 / 37): panD, Aspartate 1-decarboxylase (A1SSG7; by sequence model)
- Pyrobaculum islandicum (strain DSM 4184 / JCM 9189 / GEO3): panD, Aspartate 1-decarboxylase (A1RUA9; by sequence model)
- Pyrococcus abyssi (strain GE5 / Orsay): mfnA, Probable L-aspartate decarboxylase (Q9UZD5; by sequence model)
- Pyrococcus furiosus (strain ATCC 43587 / DSM 3638 / JCM 8422 / Vc1): mfnA, Probable L-aspartate decarboxylase (Q8U1P6; by sequence model)
- Ralstonia nicotianae (strain ATCC BAA-1114 / GMI1000) (Ralstonia solanacearum): panD, Aspartate 1-decarboxylase (Q8XVU6; by sequence model)
- Ralstonia pickettii (strain 12J): panD, Aspartate 1-decarboxylase (B2UC88; by sequence model)
- Rattus norvegicus (Rat): Csad, Cysteine sulfinic acid decarboxylase (Q64611; by similarity)
- Renibacterium salmoninarum (strain ATCC 33209 / DSM 20767 / JCM 11484 / NBRC 15589 / NCIMB 2235): panD, Aspartate 1-decarboxylase (A9WT19; by sequence model)
- Rhodococcus erythropolis (strain PR4 / NBRC 100887): panD, Aspartate 1-decarboxylase (C0ZPL4; by sequence model)
- Rhodococcus jostii (strain RHA1): panD, Aspartate 1-decarboxylase (Q0S8D4; by sequence model)
- Rhodococcus opacus (strain B4): panD, Aspartate 1-decarboxylase (C1BA76; by sequence model)
- Rhodopirellula baltica (strain DSM 10527 / NCIMB 13988 / SH1): panD, Aspartate 1-decarboxylase (Q7UQU4; by sequence model)
- Rhodospirillum centenum (strain ATCC 51521 / SW): panD, Aspartate 1-decarboxylase (B6IPF8; by sequence model)
- Rippkaea orientalis (strain PCC 8801 / RF-1) (Cyanothece sp. (strain PCC 8801)): panD, Aspartate 1-decarboxylase (B7JX32; by sequence model)
- Ruminiclostridium cellulolyticum (strain ATCC 35319 / DSM 5812 / JCM 6584 / H10) (Clostridium cellulolyticum): panD, Aspartate 1-decarboxylase (B8I2Z2; by sequence model)
- Ruthia magnifica subsp. Calyptogena magnifica: panD, Aspartate 1-decarboxylase (A1AXA6; by sequence model)
- Saccharophagus degradans (strain 2-40 / ATCC 43961 / DSM 17024): panD, Aspartate 1-decarboxylase (Q21LV5; by sequence model)
- Saccharopolyspora erythraea (strain ATCC 11635 / DSM 40517 / JCM 4748 / NBRC 13426 / NCIMB 8594 / NRRL 2338): panD, Aspartate 1-decarboxylase (A4F6T1; by sequence model)
- Salinibacter ruber (strain DSM 13855 / M31): panD, Aspartate 1-decarboxylase (Q2S2P5; by sequence model)
- Salinispora arenicola (strain CNS-205): panD, Aspartate 1-decarboxylase (A8M8F2; by sequence model)
- Salinispora tropica (strain ATCC BAA-916 / DSM 44818 / JCM 13857 / NBRC 105044 / CNB-440): panD, Aspartate 1-decarboxylase (A4XCQ3; by sequence model)
- Salmonella agona (strain SL483): panD, Aspartate 1-decarboxylase (B5F831; by sequence model)
- Salmonella arizonae (strain ATCC BAA-731 / CDC346-86 / RSK2980): panD, Aspartate 1-decarboxylase (A9MPM3; by sequence model)
- Salmonella choleraesuis (strain SC-B67): panD, Aspartate 1-decarboxylase (Q57T75; by sequence model)
- Salmonella dublin (strain CT_02021853): panD, Aspartate 1-decarboxylase (B5FIX6; by sequence model)
- Salmonella enteritidis PT4 (strain P125109): panD, Aspartate 1-decarboxylase (B5R3E4; by sequence model)
- Salmonella gallinarum (strain 287/91 / NCTC 13346): panD, Aspartate 1-decarboxylase (B5RHB9; by sequence model)
- Salmonella heidelberg (strain SL476): panD, Aspartate 1-decarboxylase (B4TK03; by sequence model)
- Salmonella newport (strain SL254): panD, Aspartate 1-decarboxylase (B4SUA6; by sequence model)
- Salmonella paratyphi A (strain AKU_12601): panD, Aspartate 1-decarboxylase (B5BL63; by sequence model)
- Salmonella paratyphi A (strain ATCC 9150 / SARB42): panD, Aspartate 1-decarboxylase (Q5PDB9; by sequence model)
- Salmonella paratyphi B (strain ATCC BAA-1250 / SPB7): panD, Aspartate 1-decarboxylase (A9MZS9; by sequence model)
- Salmonella paratyphi C (strain RKS4594): panD, Aspartate 1-decarboxylase (C0Q5P2; by sequence model)
- Salmonella schwarzengrund (strain CVM19633): panD, Aspartate 1-decarboxylase (B4TXN2; by sequence model)
- Salmonella typhi: panD, Aspartate 1-decarboxylase (P65663; by sequence model)
- Salmonella typhimurium (strain LT2 / SGSC1412 / ATCC 700720): panD, Aspartate 1-decarboxylase (P65662; by sequence model)
- Serratia proteamaculans (strain 568): panD, Aspartate 1-decarboxylase (A8GIZ8; by sequence model)
- Shigella boydii serotype 18 (strain CDC 3083-94 / BS512): panD, Aspartate 1-decarboxylase (B2U2X8; by sequence model)
- Shigella boydii serotype 4 (strain Sb227): panD, Aspartate 1-decarboxylase (Q326A6; by sequence model)
- Shigella dysenteriae serotype 1 (strain Sd197): panD, Aspartate 1-decarboxylase (Q32K78; by sequence model)
- Shigella flexneri: panD, Aspartate 1-decarboxylase (P0A793; by sequence model)
- Shigella flexneri serotype 5b (strain 8401): panD, Aspartate 1-decarboxylase (Q0T870; by sequence model)
- Shigella sonnei (strain Ss046): panD, Aspartate 1-decarboxylase (Q3Z5M9; by sequence model)
- Shouchella clausii (strain KSM-K16) (Alkalihalobacillus clausii): panD, Aspartate 1-decarboxylase (Q5WGA5; by sequence model)
- Sodalis glossinidius (strain morsitans): panD, Aspartate 1-decarboxylase (Q2NVR4; by sequence model)
- Sorangium cellulosum (strain So ce56) (Polyangium cellulosum (strain So ce56)): panD, Aspartate 1-decarboxylase (A9EUF9; by sequence model)
- Staphylococcus aureus (strain COL): panD, Aspartate 1-decarboxylase (Q5HCV5; by sequence model)
- Staphylococcus aureus (strain JH1): panD, Aspartate 1-decarboxylase (A6U4X7; by sequence model)
- Staphylococcus aureus (strain JH9): panD, Aspartate 1-decarboxylase (A5IW22; by sequence model)
- Staphylococcus aureus (strain MRSA252): panD, Aspartate 1-decarboxylase (Q6GDK6; by sequence model)
- Staphylococcus aureus (strain MSSA476): panD, Aspartate 1-decarboxylase (Q6G679; by sequence model)
- Staphylococcus aureus (strain MW2): panD, Aspartate 1-decarboxylase (Q8NUN3; by sequence model)
- Staphylococcus aureus (strain Mu50 / ATCC 700699): panD, Aspartate 1-decarboxylase (P65664; by sequence model)
- Staphylococcus aureus (strain N315): panD, Aspartate 1-decarboxylase (P65665; by sequence model)
- Staphylococcus aureus (strain NCTC 8325 / PS 47): panD, Aspartate 1-decarboxylase (Q2FV23; by sequence model)
- Staphylococcus aureus (strain Newman): panD, Aspartate 1-decarboxylase (A6QK84; by sequence model)
- Staphylococcus aureus (strain USA300): panD, Aspartate 1-decarboxylase (Q2FDR2; by sequence model)
- Staphylococcus aureus (strain bovine RF122 / ET3-1): panD, Aspartate 1-decarboxylase (Q2YWG1; by sequence model)
- Staphylococcus carnosus (strain TM300): panD, Aspartate 1-decarboxylase (B9DKF6; by sequence model)
- Staphylococcus epidermidis (strain ATCC 12228 / FDA PCI 1200): panD, Aspartate 1-decarboxylase (Q8CMZ4; by sequence model)
- Staphylococcus epidermidis (strain ATCC 35984 / DSM 28319 / BCRC 17069 / CCUG 31568 / BM 3577 / RP62A): panD, Aspartate 1-decarboxylase (Q5HL37; by sequence model)
- Staphylococcus haemolyticus (strain JCSC1435): panD, Aspartate 1-decarboxylase (Q4LA33; by sequence model)
- Stenotrophomonas maltophilia (strain K279a): panD, Aspartate 1-decarboxylase (B2FL70; by sequence model)
- Stenotrophomonas maltophilia (strain R551-3): panD, Aspartate 1-decarboxylase (B4SRY6; by sequence model)
- Streptomyces avermitilis (strain ATCC 31267 / DSM 46492 / JCM 5070 / NBRC 14893 / NCIMB 12804 / NRRL 8165 / MA-4680): panD, Aspartate 1-decarboxylase (Q826E8; by sequence model)
- Streptomyces coelicolor (strain ATCC BAA-471 / A3(2) / M145): panD, Aspartate 1-decarboxylase (P58286; by sequence model)
- Streptomyces griseus subsp. griseus (strain JCM 4626 / CBS 651.72 / NBRC 13350 / KCC S-0626 / ISP 5235): panD, Aspartate 1-decarboxylase (B1VSQ0; by sequence model)
- Stutzerimonas stutzeri (strain A1501) (Pseudomonas stutzeri): panD, Aspartate 1-decarboxylase (A4VPM8; by sequence model)
- Sulfurihydrogenibium sp. (strain YO3AOP1): panD, Aspartate 1-decarboxylase (B2V7Y0; by sequence model)
- Sulfurimonas denitrificans (strain ATCC 33889 / DSM 1251) (Thiomicrospira denitrificans (strain ATCC 33889 / DSM 1251)): panD, Aspartate 1-decarboxylase (Q30TR6; by sequence model)
- Synechocystis sp. (strain ATCC 27184 / PCC 6803 / Kazusa): panD, Aspartate 1-decarboxylase (Q55382; by sequence model)
- Syntrophobacter fumaroxidans (strain DSM 10017 / MPOB): panD, Aspartate 1-decarboxylase (A0LF66; by sequence model)
- Syntrophomonas wolfei subsp. wolfei (strain DSM 2245B / Goettingen): panD, Aspartate 1-decarboxylase (Q0B0P4; by sequence model)
- Syntrophotalea carbinolica (strain DSM 2380 / NBRC 103641 / GraBd1) (Pelobacter carbinolicus): panD, Aspartate 1-decarboxylase (Q3A3I8; by sequence model)
- Syntrophus aciditrophicus (strain SB): panD, Aspartate 1-decarboxylase (Q2LSQ4; by sequence model)
- Teredinibacter turnerae (strain ATCC 39867 / T7901): panD, Aspartate 1-decarboxylase (C5BN52; by sequence model)
- Thermoanaerobacter pseudethanolicus (strain ATCC 33223 / 39E) (Clostridium thermohydrosulfuricum): panD, Aspartate 1-decarboxylase (B0KC92; by sequence model)
- Thermoanaerobacter sp. (strain X514): panD, Aspartate 1-decarboxylase (B0K363; by sequence model)
- Thermobifida fusca (strain YX): panD, Aspartate 1-decarboxylase (Q47NS4; by sequence model)
- Thermococcus gammatolerans (strain DSM 15229 / JCM 11827 / EJ3): mfnA, Probable L-aspartate decarboxylase (C5A2X8; by sequence model)
- Thermosipho africanus (strain TCF52B): panD, Aspartate 1-decarboxylase (B7IG50; by sequence model)
- Thermosipho melanesiensis (strain DSM 12029 / CIP 104789 / BI429): panD, Aspartate 1-decarboxylase (A6LJQ5; by sequence model)
- Thermotoga maritima (strain ATCC 43589 / DSM 3109 / JCM 10099 / NBRC 100826 / MSB8): panD, Aspartate 1-decarboxylase (Q9X037; by sequence model)
- Thermotoga petrophila (strain ATCC BAA-488 / DSM 13995 / JCM 10881 / RKU-1): panD, Aspartate 1-decarboxylase (A5INN0; by sequence model)
- Thermotoga sp. (strain RQ2): panD, Aspartate 1-decarboxylase (B1L8P0; by sequence model)
- Thermus thermophilus (strain ATCC 27634 / DSM 579 / HB8): panD, Aspartate 1-decarboxylase (Q5SKN7; by sequence model)
- Thermus thermophilus (strain ATCC BAA-163 / DSM 7039 / HB27): panD, Aspartate 1-decarboxylase (Q72L22; by sequence model)
- Thioalkalivibrio sulfidiphilus (strain HL-EbGR7): panD, Aspartate 1-decarboxylase (B8GNA7; by sequence model)
- Thiobacillus denitrificans (strain ATCC 25259 / T1): panD, Aspartate 1-decarboxylase (Q3SH81; by sequence model)
- Tolumonas auensis (strain DSM 9187 / NBRC 110442 / TA 4): panD, Aspartate 1-decarboxylase (C4L931; by sequence model)
- Trichodesmium erythraeum (strain IMS101): panD, Aspartate 1-decarboxylase (Q118E6; by sequence model)
- Trichormus variabilis (strain ATCC 29413 / PCC 7937) (Anabaena variabilis): panD, Aspartate 1-decarboxylase (Q3M782; by sequence model)
- Vesicomyosocius okutanii subsp. Calyptogena okutanii (strain HA): panD, Aspartate 1-decarboxylase (A5CW02; by sequence model)
- Wolinella succinogenes (strain ATCC 29543 / DSM 1740 / CCUG 13145 / JCM 31913 / LMG 7466 / NCTC 11488 / FDC 602W) (Vibrio succinogenes): panD, Aspartate 1-decarboxylase (O34246; by sequence model)
- Xanthobacter versatilis: panD, Aspartate 1-decarboxylase (A7IHU0; by sequence model)
- Xanthomonas campestris pv. campestris (strain 8004): panD, Aspartate 1-decarboxylase (Q4UTV7; by sequence model)
- Xanthomonas campestris pv. campestris (strain ATCC 33913 / DSM 3586 / NCPPB 528 / LMG 568 / P 25): panD, Aspartate 1-decarboxylase (Q8P9S8; by sequence model)
- Xanthomonas campestris pv. campestris (strain B100): panD, Aspartate 1-decarboxylase (B0RTT9; by sequence model)
- Xanthomonas citri pv. citri (strain 306): panD, Aspartate 1-decarboxylase (Q8PLK9; by sequence model)
- Xanthomonas euvesicatoria pv. vesicatoria (strain 85-10) (Xanthomonas campestris pv. vesicatoria): panD, Aspartate 1-decarboxylase (Q3BUL4; by sequence model)
- Xanthomonas oryzae pv. oryzae (strain KACC10331 / KXO85): panD, Aspartate 1-decarboxylase (Q5H0A6; by sequence model)
- Xanthomonas oryzae pv. oryzae (strain MAFF 311018): panD, Aspartate 1-decarboxylase (Q2P379; by sequence model)
- Xenopus tropicalis (Western clawed frog) (Silurana tropicalis): gadl1, Acidic amino acid decarboxylase GADL1 (Q28D99; by similarity)
- Xylella fastidiosa (strain 9a5c): panD, Aspartate 1-decarboxylase (Q9PGR7; by sequence model)
- Xylella fastidiosa (strain M12): panD, Aspartate 1-decarboxylase (B0U1Q4; by sequence model)
- Xylella fastidiosa (strain Temecula1 / ATCC 700964): panD, Aspartate 1-decarboxylase (Q87EV8; by sequence model)
- Yersinia enterocolitica serotype O:8 / biotype 1B (strain NCTC 13174 / 8081): panD, Aspartate 1-decarboxylase (A1JJN6; by sequence model)
- Yersinia pestis: panD, Aspartate 1-decarboxylase (Q8ZBK6; by sequence model)
- Yersinia pestis (strain Pestoides F): panD, Aspartate 1-decarboxylase (A4TPV3; by sequence model)
- Yersinia pestis bv. Antiqua (strain Angola): panD, Aspartate 1-decarboxylase (A9R1G4; by sequence model)
- Yersinia pestis bv. Antiqua (strain Antiqua): panD, Aspartate 1-decarboxylase (Q1C3V6; by sequence model)
- Yersinia pestis bv. Antiqua (strain Nepal516): panD, Aspartate 1-decarboxylase (Q1CLW2; by sequence model)
- Yersinia pseudotuberculosis serotype I (strain IP32953): panD, Aspartate 1-decarboxylase (Q66EG5; by sequence model)
- Yersinia pseudotuberculosis serotype IB (strain PB1/+): panD, Aspartate 1-decarboxylase (B2K532; by sequence model)
- Yersinia pseudotuberculosis serotype O:1b (strain IP 31758): panD, Aspartate 1-decarboxylase (A7FM24; by sequence model)
- Yersinia pseudotuberculosis serotype O:3 (strain YPIII): panD, Aspartate 1-decarboxylase (B1JK37; by sequence model)

Literature: PMID:15184017, PMID:9546220, PMID:17001646
